# (13E)-Labda-7,13-dien-15-ol
KEGG compound C20158

Properties:
- Formula: C20H34O
- Exact mass: 290.2610
- Mol weight: 290.48

Reactions:
- Geranylgeranyl diphosphate + H2O <=> (13E)-Labda-7,13-dien-15-ol + Diphosphate (R09874, EC 3.1.7.10)

Pathways:
- Diterpenoid biosynthesis (map00904)
- Biosynthesis of secondary metabolites (map01110)

Classification:
- Lipids > PR  Prenol lipids > PR01 Isoprenoids > PR0104 C20 isoprenoids (diterpenes) > PR010403 Labdane and halimane diterpenoids

Cross-references:
- PubChem: 163311901
